Module M25.4: DNA replication initiation
Bacillus subtilis subsp. subtilis str. 168, Abasy Atlas

Enriched processes: DNA replication initiation (GO:0006270, q = 4.4e-02)
Method: natural decomposition of the regulatory network into locally independent modules

Genes:
- dnaA: chromosomal replication initiator protein DnaA
- mnmE
- mnmG
- noc: nucleoid occlusion protein
- rlmH
- rsmG
- sacA: sucrose-6-phosphate hydrolase
- sacP: PTS system sucrose-specific EIIBC component
- sacT: SacPA operon antiterminator
- sda: sporulation inhibitor sda
- vpr: minor extracellular protease vpr
- ywcI: hypothetical protein
- ywdA: hypothetical protein
- ywlC: tRNA threonylcarbamoyladenosine biosynthesis protein YwlC
